Organism: Homo sapiens
Source: DisGeNet, disease

Members (12):
- AKT1, ALAD, BAP1, CST3, CSTB, CTSL, HES1, MLLT10, NF2, PGR, PTEN, SMO

Category: Cerebral Convexity Meningioma